Increased, ER binding to T.F. to DNA (non-classical pathway) leads to Altered, Gene Expression
Key event relationship 1297, AOP-Wiki
Upstream event: Increased, ER binding to T.F. to DNA (non-classical pathway)
Downstream event: Altered, Gene Expression

Part of:
- Estrogen receptor activation leading to breast cancer (AOP 200)